# trp operon leader peptide (trpL, UniProt P0AD92)

Organism: Escherichia coli K-12

## Function
This protein is involved in control of the biosynthesis of tryptophan.

## Reactions it takes part in
trp operon leader peptide => trp operon leader peptide